Pathway figure: Receptor heterodimerization
Paper: Receptor heterodimerization: a new level of cross-talk. Peter J. Barnes. J Clin Invest. 2006 May 1;116(5):1210-1212. PMC1451216, Figure 1
Possible Homo sapiens genes, matched automatically to the figure's text: PLCZ1, ADCY5, PLCB4, ADCY3, PLCG2, PLCB2, PLCB3, PLCG1, ADCY1, ADCY7, PLCE1, PLCD4, PLCD1, ADCY4, ADCY6, PLCD3, ADCY2, ADCY9, ADCY8, ADCY10, PLCB1

Caption: (A) Under basal conditions, a β2 agonist activates a stimulatory G protein (Gs), thus stimulating adenylyl cyclase (AC) to increase cAMP production and produce bronchodilatation. (B) PGE2 promotes the dimerization of EP1R with β2AR, uncoupling β2AR from Gs, thus reducing the bronchodilator response to a β2AR agonist. EP1R signals through a different G protein (Gq) coupled to phospholipase C (PLC) and the formation of inositol-1,4,5-trisphosphate (IP3), which releases calcium ions to cause bronchoconstriction, but PGE2 alone does not activate this pathway sufficiently to induce bronchoconstriction. PIP2, phosphatidylinositol-4,5-biphosphate.
